3-(methylsulfanyl)propanoyl-CoA + butan-1-ol = butyl 3-(methylsulfanyl)propanoate + CoA
Rhea reaction RHEA:64676

Left side:
- 3-(methylsulfanyl)propanoyl-CoA [3-(methylthio)propanoyl-CoA(4−)]: CHEBI:82815; formula C25H38N7O17P3S2, charge -4; SMILES CSCCC(=O)SCCNC(=O)CCNC(=O)[C@H](O)C(C)(C)COP(=O)([O-])OP(=O)([O-])OC[C@H]1O[C@@H](n2cnc3c(N)ncnc32)[C@H](O)[C@@H]1OP(=O)([O-])[O-]
- butan-1-ol: CHEBI:28885; formula C4H10O, charge 0; SMILES CCCCO
Right side:
- butyl 3-(methylsulfanyl)propanoate: CHEBI:156073; formula C8H16O2S, charge 0; SMILES CCCCOC(=O)CCSC
- CoA [coenzyme A(4−)]: CHEBI:57287; formula C21H32N7O16P3S, charge -4; SMILES CC(C)(COP(=O)([O-])OP(=O)([O-])OC[C@H]1O[C@@H](n2cnc3c(N)ncnc32)[C@H](O)[C@@H]1OP(=O)([O-])[O-])[C@@H](O)C(=O)NCCC(=O)NCCS
Reaction SMILES (left to right): CSCCC(=O)SCCNC(=O)CCNC(=O)[C@H](O)C(C)(C)COP(=O)([O-])OP(=O)([O-])OC[C@H]1O[C@@H](N2C=NC3=C2N=CN=C3N)[C@H](O)[C@@H]1OP(=O)([O-])[O-].CCCCO>>CCCCOC(=O)CCSC.CC(C)(COP(=O)([O-])OP(=O)([O-])OC[C@H]1O[C@@H](N2C=NC3=C2N=CN=C3N)[C@H](O)[C@@H]1OP(=O)([O-])[O-])[C@@H](O)C(=O)NCCC(=O)NCCS
Status: approved, chemically balanced.
Gene Ontology function: GO:0004026 alcohol O-acetyltransferase activity
Specific form of: an aliphatic alcohol + acetyl-CoA = an acetyl ester + CoA (RHEA:17229)

Enzymes curated in Swiss-Prot (2 proteins, 2 organisms):
- Actinidia chinensis var. chinensis (Chinese soft-hair kiwi): AT16, Alcohol acyltransferase 16 (A0A2R6Q326; physiological direction left-to-right; experimental; PMID:21450321)
- Actinidia deliciosa (Kiwi): AT1, Alcohol acyltransferase 1 (A0A068BGA5; physiological direction left-to-right; experimental; PMID:21450321)

Literature: PMID:21450321
